Families of one transporter superfamily:

1.B.34 - The Corynebacterial Porin A (PorA) Family1.B.59 - The Outer Membrane Porin, PorH (PorH) Family

Together, these records describe Outer Membrane Pore-forming Protein V (OMPP-V) Superfamily (Transporter Classification Database).